MNXR118188: reaction in the MetaNetX namespace

Reaction: H(+) (MNXM1) + O2 (MNXM735438) + NADPH (MNXM738702) + ethylamine (MNXM924) = NADP(+) (MNXM5) + NH4(+) (MNXM729302) + acetaldehyde (MNXM75) + H2O (WATER)
Mass and charge balanced.
Compounds:
- H(+) (MNXM1; mnx:PROTON), H, charge 1, SMILES [H+]
- O2 (MNXM735438; chebi:15379), O2, charge 0, SMILES O=O
- NADPH (MNXM738702; chebi:57783), C21H26N7O17P3, charge -4, SMILES NC(=O)C1=CN([C@@H]2O[C@H](COP(=O)([O-])OP(=O)([O-])OC[C@H]3O[C@@H](N4C=NC5=C4N=CN=C5N)[C@H](OP(=O)([O-])[O-])[C@@H]3O)[C@@H](O)[C@H]2O)C=CC1
- ethylamine (MNXM924; chebi:566789), C2H8N, charge 1, SMILES CC[NH3+]
- NADP(+) (MNXM5; chebi:58349), C21H25N7O17P3, charge -3, SMILES NC(=O)C1=CC=C[N+]([C@@H]2O[C@H](COP(=O)([O-])OP(=O)([O-])OC[C@H]3O[C@@H](N4C=NC5=C4N=CN=C5N)[C@H](OP(=O)([O-])[O-])[C@@H]3O)[C@@H](O)[C@H]2O)=C1
- NH4(+) (MNXM729302; chebi:28938), H4N, charge 1, SMILES [H][N+]([H])([H])[H]
- acetaldehyde (MNXM75; chebi:15343), C2H4O, charge 0, SMILES CC=O
- H2O (WATER; mnx:WATER), H2O, charge 0, SMILES [H]O[H]
EC numbers: 1.14.13

The same reaction in each source database:
- MetaCyc RXN-13592: H+ + ethylamine + dioxygen + NADPH => acetaldehyde + ammonium + NADP+ + H2O
- ModelSEED rxn42123: NADPH + O2 + H+ + Ethylamine = H2O + NADP + NH3 + Acetaldehyde
